MNXR196202: p-coumaroyl-CoA:feruloyl-diketide-CoA C-coumaroyltransferase (thioester-hydrolysing and decarboxylating)

Reaction: (E)-4-coumaroyl-CoA (MNXM1363816) + Feruloyl-diketide-CoA (MNXM735433) + H2O (WATER) = Demethoxycurcumin (MNXM1371660) + CO2 (MNXM13) + 4 H(+) (MNXM1) + 2 CoA (MNXM727276)
Mass and charge balanced.
Compounds:
- (E)-4-coumaroyl-CoA (MNXM1363816; chebi:85008), C30H38N7O18P3S, charge -4, SMILES CC(C)(COP(=O)([O-])OP(=O)([O-])OC[C@H]1O[C@@H](N2C=NC3=C2N=CN=C3N)[C@H](O)[C@@H]1OP(=O)([O-])[O-])[C@@H](O)C(=O)NCCC(=O)NCCSC(=O)/C=C/C1=CC=C(O)C=C1
- Feruloyl-diketide-CoA (MNXM735433; keggC:C17741), C33H46N7O20P3S, charge 0, SMILES COC1=CC(/C=C/C(=O)CC(=O)SCCNC(=O)CCNC(=O)[C@H](O)C(C)(C)COP(=O)(O)OP(=O)(O)OC[C@H]2O[C@@H](N3C=NC4=C3N=CN=C4N)[C@H](O)[C@@H]2OP(=O)(O)O)=CC=C1O
- H2O (WATER; mnx:WATER), H2O, charge 0, SMILES [H]O[H]
- Demethoxycurcumin (MNXM1371660; keggC:C17742), C20H18O5, charge 0, SMILES COC1=C(O)C=CC(/C=C/C(O)=C/C(=O)/C=C/C2=CC=C(O)C=C2)=C1
- CO2 (MNXM13; chebi:16526), CO2, charge 0, SMILES O=C=O
- H(+) (MNXM1; mnx:PROTON), H, charge 1, SMILES [H+]
- CoA (MNXM727276; chebi:57287), C21H32N7O16P3S, charge -4, SMILES CC(C)(COP(=O)([O-])OP(=O)([O-])OC[C@H]1O[C@@H](N2C=NC3=C2N=CN=C3N)[C@H](O)[C@@H]1OP(=O)([O-])[O-])[C@@H](O)C(=O)NCCC(=O)NCCS
EC numbers: 2.3.1.219 (demethoxycurcumin synthase)

The same reaction in each source database:
- KEGG R08809 (p-coumaroyl-CoA:feruloyl-diketide-CoA C-coumaroyltransferase (thioester-hydrolysing and decarboxylating)): Feruloyl-diketide-CoA + p-Coumaroyl-CoA + H2O <=> Demethoxycurcumin + 2 CoA + CO2
- MetaCyc RXN-11225: (E)-4-coumaroyl-CoA + feruloylacetyl-CoA + H2O => demethoxycurcumin + 2 coenzyme A + CO2
